Laurence-Moon syndrome
KEGG disease H02137
Category: Nervous system disease

Laurence-Moon syndrome is caused by mutations in the PNPLA6 gene, encoding neuropathy target esterase (NTE). It is characterised by chorioretinopathy, pituitary dysfunction, childhood onset of ataxia, and spastic paraplegia. Polydactyly and renal disease are absent. So it is distinct from Bardet-Biedl syndrome.

[Genes]
- PNPLA6 (patatin like domain 6, lysophospholipase)

[Pathways]
- Glycerophospholipid metabolism (hsa00564)

[Parent group]
- PNPLA6-related disorders

[Classification]
- Human diseases in ICD-11 classification > 20 Developmental anomalies > LD90  Conditions with disorders of intellectual development as a relevant clinical feature

[Comment]
- See also H00418.

[Cross-references]
- ICD-11: LD90.Y
- MeSH: D007849
- OMIM: 245800

[References]
- ROTH AA. Familial eunuchoidism; the Laurence-Moon-Biedl syndrome. J Urol 57:427-45 (1947) doi:10.1016/S0022-5347(17)69652-6
- Hufnagel RB et al. Neuropathy target esterase impairments cause Oliver-McFarlane and Laurence-Moon syndromes. J Med Genet 52:85-94 (2015) doi:10.1136/jmedgenet-2014-102856
